Crosstalk between Nrf2 signaling and Mitochondrial function in Parkinson’s Disease
Crosstalk between Nrf2 signaling and Mitochondrial function in Parkinson’s Disease. Navneet Ammal Kaidery, et al. Mol Cell Neurosci. ;101:103413-103413. PMC6981291, F1

The main energy source of the cell, glucose enters catabolic processes in glycolysis followed by TCA or the anabolic chain of PPP. Nrf2 regulates rate-limiting enzymes to control the flow of substrates to these pathways. Oxidative phosphorylation is the main contributor to ROS. Cellular redox status is managed by enzymes such as SOD1 and SOD2 that converts superoxides to peroxides which eventually neutralized by catalases and peroxidases. Nrf2 also regulates the transcription of enzymes involved in glutathione synthesis, the main cellular reducing currency. Iron is another source of cellular ROS, managed by Nrf2 transcribed transporters. Enzymes whose transcription is directly regulated by Nrf2 is highlighted in yellow. 1, 2, 3, 4 and 5: mitochondrial complexes 1, 2, 3, 4 and 5; Cat: Catalase; C: cytochrome C; FeS: Iron-sulfur clusters (ISCs); γGCL: γglutamate-cysteine ligase; GS; GSR: glutathione reductase; GPX: glutathione peroxidase; HMOX1: hemeoxygenase 1 ; Me1: Malic enzyme 1; PDH: pyruvate dehydrogenase; PDK1: pyruvate dehydrogenase kinase 1; PPP: Pentose Phosphate Pathway; PK: pyruvate kinase; PRX: peroxidase; SLC25: Mitoferrin; SOD1/2: superoxide dismutase-1 or 2; TCA: tricarboxylic cycle; U: ubiquinone; XCT: SLC7A11.

Automatic matches of the figure's words to Homo sapiens gene names (unchecked): TF, GCLM, GAPDH, HK2, PGD, G6PD, TKT, TALDO1, ENO1, ME1, FES, HMOX1, PDK1, PRX, CAT, SOD1, ABCB7, SOD2
